Possible Homo sapiens genes, matched automatically to the figure's text: LPL, FAS, ACLY

Caption: Lipid metabolism of cancer. Reprogrammed cancer cells not only acquire lipid species by uptake of exogenous lipids through diffusion and transmembrane channel CD36 but also endogenously synthesize fatty acids. The precursor mass of de novo synthesized fatty acids is initiated by pyruvate of glycolysis metabolites and NADPH of the pentose phosphate pathway. Following several key enzymes involved in lipogenesis, acetyl-CoA is aggregated as 16-carbon saturated palmitate. By the desaturation of SCD-1, the saturated fatty acid is converted into monounsaturated fatty acid, but polyunsaturated lipids are mostly acquired by exogenous supplements. These lipids function as lipid mediators in cellular signaling transduction, build cellular membrane blocks, modify substrates by lipid modification, and are directly utilized to generate ATP molecules by β-oxidation. Excess lipids are also stored in lipid droplets. FASN: fatty acid synthase; ACC: acetyl-CoA carboxylase; ACLY: ATP-citrate lyase; HMG-CoA: 3-hydroxy-3-methylglutaryl-CoA; SFAs: saturated fatty acids; MUFAs: monounsaturated fatty acids; PUFAs: polyunsaturated fatty acids; LDH: lactate dehydrogenase; TCA cycle: tricarboxylic acid cycle; SREBPS: sterol regulatory element-binding proteins; CM: chylomicrons; TGRL: triglyceride-rich lipoprotein lipase.
Paper: The Role of Dyslipidemia in Colitis-Associated Colorectal Cancer. Ke Chen, et al. J Oncol. 2021;2021:6640384. PMC7895570, F1
Pathway figure: Lipid metabolism of cancer
